Febuxostat
organism not stated, Comparative Toxicogenomics Database, MeSH D000069465

Febuxostat results in decreased activity of protein:
- XDH (PMID 21449597)
